# 3-beta-hydroxysteroid-Delta(8),Delta(7)-isomerase (Probable 3-beta-hydroxysteroid-Delta(8),Delta(7)-isomerase, At1g20050, UniProt O48962)

Organism: Arabidopsis thaliana
EC: 5.3.3.5

## Reactions catalysed
4a-Methylfecosterol => 24-Methylenelophenol
Zymosterol intermediate 2 => 5a-Cholesta-7,24-dien-3b-ol
5a-Cholest-8-en-3b-ol => Lathosterol

## Function
Catalyzes the conversion of Delta(8)-sterols to their corresponding Delta(7)-isomers.